GABA shunt
Source: HumanCyc, through Pathway Commons. Organism: Homo sapiens.
Pathway Commons derived these pairs by rule from the database's reactions. Any PMIDs belong to those reactions, and may not test the pair.

Binary relations derived from the pathway's reactions:
- Each of 5-oxopentanoate, 3-hydroxybenzaldehyde, mercury(2+), 4-hydroxybenzaldehyde, copper(2+), zinc(2+), disulfiram, cadmium(2+), chromium(3+) affects ALDH5A1 [PMID 1426531, 3190233].
- GTP(4-) affects GLUD1 [PMID 753382, 11903050].
- vigabatrin affects ABAT [PMID 3708328, 3933514, 7851425, 8156960, 9723781, 10951220 and 7 more].
- ABAT catalyses a step that precedes the step catalysed by ALDH5A1 [PMID 1426531, 3190233, 7851425, 9683595, 19300440]; GAD1, GAD2 [PMID 7851425, 10673368, 11238307]; GLUL [PMID 7851425, 8551033, 9359847, 11238307, 19895308].
- Each of GAD1, GAD2 catalyses a step that precedes the step catalysed by ABAT [PMID 7851425, 10673368].
- GLUL catalyses a step that precedes the step catalysed by ABAT [PMID 7851425, 19895308].
- 2-oxoglutarate(2-) is consumed under control of ABAT [PMID 7721088, 7851425, 10407778, 11238307, 15304357]; GLUD1 [PMID 429360, 753382, 11903050, 12054821]; GLUD2 [PMID 429360, 3368458, 8207021, 11903050, 12054821, 12324473].
- ammonium is consumed under control of GLUD1 [PMID 429360, 753382, 11903050, 12054821]; GLUD2 [PMID 429360, 3368458, 8207021, 11903050, 12054821, 12324473].
- L-glutamate(1-) is consumed under control of GAD1, GAD2 [PMID 1924293, 8088791, 10673368, 14691540, 16759710, 17767149]; GLUL [PMID 8551033, 9359847, 16267323, 18005987, 19895308].
- 4-oxobutanoate is consumed under control of ALDH5A1 [PMID 1426531, 3190233, 9683595, 19300440].
- gamma-aminobutyric acid zwitterion is consumed under control of ABAT [PMID 7851425].
- 2-oxoglutarate(2-) is used to produce L-glutamate(1-) [PMID 429360, 454616, 754189, 1737786, 1931970, 1973834 and 49 more]; 4-oxobutanoate [PMID 3182820, 7721088, 7851425, 10407778, 16435184].
- ammonium is used to produce L-glutamate(1-) [PMID 429360, 3368458, 11903050, 12054821, 12324473].
- L-glutamate(1-) is used to produce 2-oxoglutarate(2-) [PMID 429360, 454616, 754189, 1737786, 1931970, 1973834 and 43 more]; ammonium [PMID 429360, 3368458, 11903050, 12054821, 12324473]; gamma-aminobutyric acid zwitterion [PMID 14691540, 16759710, 17767149].
- 4-oxobutanoate is used to produce succinate(2-) [PMID 656447, 3190233, 4066712, 7616245, 7814412, 9683595 and 1 more].
- gamma-aminobutyric acid zwitterion is used to produce 4-oxobutanoate, L-glutamate(1-) [PMID 7851425].
- ABAT controls production of L-glutamate(1-) [PMID 7721088, 7851425, 10407778, 11238307, 15304357]; 4-oxobutanoate [PMID 7721088, 7851425, 10407778].
- ALDH5A1 controls production of succinate(2-) [PMID 1426531, 3190233, 9683595, 19300440].
- Each of GAD1, GAD2 controls production of gamma-aminobutyric acid zwitterion [PMID 10673368, 14691540, 16759710, 17767149].
- GLUD1 controls production of L-glutamate(1-) [PMID 429360, 753382, 11903050, 12054821].
- GLUD2 controls production of L-glutamate(1-) [PMID 429360, 3368458, 8207021, 11903050, 12054821, 12324473].
- GLUL controls production of gamma-aminobutyric acid zwitterion [PMID 19895308].
- 2-oxoglutarate(2-) reacts with ammonium [PMID 429360, 3368458, 11903050, 12054821, 12324473]; gamma-aminobutyric acid zwitterion [PMID 7851425].

Genes (7): ABAT, ALDH5A1, GAD1, GAD2, GLUD1, GLUD2, GLUL
Small molecules (17): 2-oxoglutarate(2-); 3-hydroxybenzaldehyde; 4-hydroxybenzaldehyde; 4-oxobutanoate; 5-oxopentanoate; GTP(4-); L-glutamate(1-); ammonium; cadmium(2+); chromium(3+); copper(2+); disulfiram; gamma-aminobutyric acid zwitterion; mercury(2+); succinate(2-); vigabatrin; zinc(2+)